Pathway figure: JNK signaling in the stem cell niche
Paper: JNK Signaling in Stem Cell Self-Renewal and Differentiation. Takashi Semba, et al. Int J Mol Sci. 2020 Apr;21(7):2613. PMC7177258, F5
Possible Homo sapiens genes, matched automatically to the figure's text: HMGB1, SPP1, TNC

Caption: JNK signaling in the stem cell niche. (A) HMGB1 released from activated astrocytes stimulates the RAGE-JNK pathway and promotes the proliferation of NSCs. (B) Embryonic HSCs stimulate endothelial cells with Tgf-β1 to encourage glucose production and HSC emergence via activating the Jnk–C-jun signaling pathway. (C) JNK signaling contributes to myeloid cell function in the CSC niche. JNK-deficient myeloid cells in the liver exhibit reduced secretion of inflammatory cytokines (e.g., IL-1β, IL-6, and TNF-α), which promote CSC stemness. (D) JNK signaling in breast cancer mediates ECM production. The JNK–C-JUN pathway, stimulated by cytotoxic stress, upregulates gene expression in the ECM, wound healing, and stem cells and promotes the production of matricellular proteins such as osteopontin and tenascin C, encoded by SPP1 and TNC, respectively. These proteins activate angiogenesis and further ECM production in the CSC niche and subsequently promote metastasis and chemoresistance.
